BioModels BIOMD0000000655: Padala2017- ERK, PI3K/Akt and Wnt signalling network (PTEN mutation)

Organism: Homo sapiens
Publication: PMID 28367561, PMID 21391741
Annotated as: KEGG map04310, KEGG map04151, KEGG map04010, GO:0000165, GO:0051896, GO:0060828, GO:0043408, PW:0000605

Padala2017- ERK, PI3K/Akt and Wnt signalling network (PTEN mutation)
Crosstalk model of the ERK, Wnt and Akt Signalling pathways with PTEN mutation.
This model is described in the article:
Cancerous perturbations within the ERK, PI3K/Akt, and Wnt/?-catenin signaling network constitutively activate inter-pathway positive feedback loops.
Padala RR, Karnawat R, Viswanathan SB, Thakkar AV, Das AB.
Mol Biosyst 2017 May; 13(5): 830-840
Abstract:
Perturbations in molecular signaling pathways are a result of genetic or epigenetic alterations, which may lead to malignant transformation of cells. Despite cellular robustness, specific genetic or epigenetic changes of any gene can trigger a cascade of failures, which result in the malfunctioning of cell signaling pathways and lead to cancer phenotypes. The extent of cellular robustness has a link with the architecture of the network such as feedback and feedforward loops. Perturbation in components within feedback loops causes a transition from a regulated to a persistently activated state and results in uncontrolled cell growth. This work represents the mathematical and quantitative modeling of ERK, PI3K/Akt, and Wnt/?-catenin signaling crosstalk to show the dynamics of signaling responses during genetic and epigenetic changes in cancer. ERK, PI3K/Akt, and Wnt/?-catenin signaling crosstalk networks include both intra and inter-pathway feedback loops which function in a controlled fashion in a healthy cell. Our results show that cancerous perturbations of components such as EGFR, Ras, B-Raf, PTEN, and components of the destruction complex cause extreme fragility in the network and constitutively activate inter-pathway positive feedback loops. We observed that the aberrant signaling response due to the failure of specific network components is transmitted throughout the network via crosstalk, generating an additive effect on cancer growth and proliferation.

Compartments: Cell (size 1) GO:0005623

Species
- APC: initial 96.602; UniProt P25054 APC
- APC_Axin: symbol APCAxin; initial 0.0015; UniProt O15169 AXIN1; UniProt P25054 APC
- APC_Axin_GSK3b: symbol APCAxinGSK3B; initial 0.0076; UniProt O15169 AXIN1; UniProt P25054 APC; UniProt P49841 GSK3B
- APC_bCatenin: symbol APCBCatenin; initial 3.4392; UniProt P35222 CTNNB1; UniProt P25054 APC
- Akt: initial 200; UniProt P31749 AKT1
- Axin: initial 0.0008; UniProt O15169 AXIN1
- bCatenin: symbol BCatenin; initial 42.722; UniProt P35222 CTNNB1
- bRaf: symbol BRaf; initial 200; UniProt P15056 BRAF
- C3G: initial 500; UniProt Q13905 RAPGEF1
- Dsha: initial 0; UniProt O14640 DVL1
- Dshi: initial 100; UniProt O14640 DVL1
- EGF: initial 600; UniProt P01133 EGF
- ERK: initial 260; UniProt P27361 MAPK3
- GSK3b: symbol GSK3B; initial 49.137; UniProt P49841 GSK3B
- MEK: initial 680; UniProt Q02750 MAP2K1
- P90Rsk: initial 60; UniProt Q15418 RPS6KA1
- PI3K: initial 100
- PIP2: initial 700; CHEBI:0018348
- PIP3: initial 0; CHEBI:0016618
- PKCD: initial 0; UniProt Q05655 PRKCD
- PP2A: initial 240; UniProt P67775 PPP2CA
- PTEN: initial 270; UniProt P60484 PTEN
- RKIP: initial 20.909; UniProt P30086 PEBP1
- Raf1: initial 100; UniProt P04049 RAF1
- RafPPtase: initial 60; UniProt P67775 PPP2CA
- Rap1: initial 200; UniProt P62834 RAP1A
- Rap1_Gap: symbol Rap1Gap; initial 12; UniProt P47736 RAP1GAP
- Ras: initial 100; UniProt P01112 HRAS
- Ras_Gap: symbol RasGap; initial 100; UniProt P20936 RASA1
- SOS: initial 100; UniProt Q07889 SOS1
- TCF: initial 6.1879; UniProt Q9UJU2 LEF1
- bCatenin_TCF: symbol TCFBCatenin; initial 8.8121; UniProt Q9UJU2 LEF1; UniProt P35222 CTNNB1
- X: initial 10.263
- boundEGFR: symbol bEGFR; initial 0; UniProt P00533 EGFR; UniProt P01133 EGF
- freeEGFR: symbol fEGFR; initial 300; UniProt P00533 EGFR
- pAPC_pAxin_GSK3b: symbol pAPCpAxinGSK3B; initial 0.0153; UniProt P25054 APC; UniProt O15169 AXIN1; UniProt P49841 GSK3B
- pAPC_pAxin_GSK3b_bCatenin: symbol pAPCpAxinGSK3BBCatenin; initial 0.002; UniProt O15169 AXIN1; UniProt P49841 GSK3B; UniProt P35222 CTNNB1; UniProt P25054 APC
- pAPC_pAxin_GSK3b_pbCatenin: symbol pAPCpAxinGSK3BpBCatenin; initial 0.002; UniProt P35222 CTNNB1; UniProt P49841 GSK3B; UniProt O15169 AXIN1; UniProt P25054 APC
- pAkt: initial 0; UniProt P31749 AKT1
- pbCatenin: symbol pBCatenin; initial 0.9881; UniProt P35222 CTNNB1
- pbRaf: symbol pBRaf; initial 0; UniProt P15056 BRAF
- pC3G: initial 0; UniProt P01024 C3
- pEGFR: initial 0.05; fixed; UniProt P00533 EGFR
- pERK: initial 0; UniProt P28482 MAPK1
- pGSK3b: symbol pGSK3B; initial 0.85544; UniProt P49841 GSK3B
- pMEK: initial 0; UniProt Q02750 MAP2K1
- pP90Rsk: initial 0; UniProt Q15418 RPS6KA1
- pPI3K: initial 0
- pRKIP: initial 0.8619; UniProt P30086 PEBP1
- pRaf1: initial 0; UniProt P04049 RAF1
- pRap1: initial 0; UniProt P62834 RAP1A
- pRas: initial 0; UniProt P62070 RRAS2
- pSOS: initial 0; UniProt Q07889 SOS1
- null: initial 1

Reactions
1. EGFR dephosphorylation: pEGFR <=> freeEGFR
   rate = Cell * Function_for_EGFR_dephosphorylation(V1, Cell)
   GO:0038004
2. Raf1 dephosphorylation (RafPPtase modifier): RafPPtase + pRaf1 <=> RafPPtase + Raf1
   rate = Cell * Function_for_Raf1_dephosphorylation__RafPPtase_modifier(Kcat10a, Km10a, RafPPtase, Cell, pRaf1)
   GO:0000185
3. Raf1 dephosphorylation (pAkt modifier): pAkt + pRaf1 <=> pAkt + Raf1
   rate = Cell * Function_for_Raf1_dephosphorylation__pAkt_modifier(Kcat10b, Km10b, Cell, pAkt, pRaf1)
   GO:0051390
4. MEK phosphorylation (pbRaf modifier): pbRaf + MEK <=> pbRaf + pMEK
   rate = Cell * Function_for_MEK_phosphorylation__pbRaf_modifier(Kcat11a, Km11a, MEK, Cell, pBRaf)
   EC 2.7.11.1, GO:0004709, GO:0000186
5. MEK phosphorylation (pRaf1, pRKIP and RKIP modifiers): pRKIP + pRaf1 + MEK <=> pRKIP + pRaf1 + pMEK
   modifier: RKIP (lowers the rate)
   rate = Cell * Function_for_MEK_phosphorylation__pRaf1__pRKIP_and_RKIP_modifiers(MEK, RKIP, Cell, k11b1, k11b2, pRKIP, pRaf1)
   EC 2.7.11.1, GO:0000186, GO:0004709
6. MEK dephosphorylation (PP2A modifer): pMEK + PP2A <=> MEK + PP2A
   rate = Cell * Function_for_MEK_dephosphorylation__PP2A_modifer(Kcat12, Km12, PP2A, Cell, pMEK)
   GO:0051389
7. ERK phosphorylation (pMEK modifier): pMEK + ERK <=> pMEK + pERK
   rate = Cell * Function_for_ERK_phosphorylation__pMEK_modifier(ERK, Kcat13, Km13, Cell, pMEK)
   EC 2.7.12.2, GO:0000187, GO:0004708
8. ERK dephosphorylation (PP2A modifer): pERK + PP2A <=> ERK + PP2A
   rate = Cell * Function_for_ERK_dephosphorylation__PP2A_modifer(Kcat14, Km14, PP2A, Cell, pERK)
   GO:0000188
9. RKIP phosphorylation (pERK modifier): pERK + RKIP <=> pERK + pRKIP
   rate = Cell * Function_for_RKIP_phosphorylation__pERK_modifier(RKIP, Cell, k15a, pERK, pRKIP)
   GO:0016310
10. RKIP dephosphorylation: pRKIP <=> RKIP
   rate = Cell * Function_for_RKIP_dephosphorylation(V15b, Cell, pRKIP)
   GO:0016311
11. RKIP degradation: RKIP <=> null
   rate = Cell * Function_for_RKIP_degradation(RKIP, Cell, k15c)
   GO:0030163
12. bRaf phosphorylation (pRas modifier): pRas + bRaf <=> pRas + pbRaf
   rate = Cell * Function_for_bRaf_phosphorylation__pRas_modifier(BRaf, Kcat16a, Km16a, Cell, pRas)
   GO:0016310
13. bRaf phosphorylation (pRap1 modifier): pRap1 + bRaf <=> pRap1 + pbRaf
   rate = Cell * Function_for_bRaf_phosphorylation__pRap1_modifier(BRaf, Kcat16b, Km16b, Cell, pRap1)
   GO:0016310
14. P90Rsk dephosphorylation: pP90Rsk <=> P90Rsk
   rate = Cell * Function_for_P90Rsk_dephosphorylation(Cell, k18a, pP90Rsk)
   GO:0016311
15. P90Rsk phosphorylation (pERK modifier): pERK + P90Rsk <=> pERK + pP90Rsk
   rate = Cell * Function_for_P90Rsk_phosphorylation__pERK_modifier(Kcat18b, Km18b, P90Rsk, Cell, pERK)
   GO:0016311
16. PI3K phosphorylation (boundEGFR modifier): boundEGFR + PI3K <=> boundEGFR + pPI3K
   rate = Cell * Function_for_PI3K_phosphorylation__boundEGFR_modifier(Kcat19a, Km19a, PI3K, bEGFR, Cell)
   GO:0016310
17. PI3K phosphorylation (pRas modifier): PI3K <=> pPI3K
   modifier: pRas (raises the rate)
   rate = Cell * Function_for_PI3K_phosphorylation__pRas_modifier(Kcat19b, Km19b, PI3K, Cell, pRas)
   GO:0016310
18. PI3K dephosphorylation: pPI3K <=> PI3K
   rate = Cell * Function_for_PI3K_dephosphorylation(Cell, k19c, pPI3K)
   GO:0016311
19. EGFR binding: freeEGFR + EGF <=> boundEGFR
   rate = Cell * Function_for_EGFR_binding(EGF, bEGFR, Cell, fEGFR, k21, k22)
   GO:0070851
20. PIP2 phosphorylated to PIP3: pPI3K + PIP2 <=> pPI3K + PIP3
   rate = Cell * Function_for_PIP2_phosphorylated_to_PIP3(Kcat20, Km20, PIP2, Cell, pPI3K)
   GO:0016310
21. Akt phosphorylation (PIP3 modifier): PIP3 + Akt <=> PIP3 + pAkt
   rate = Cell * Function_for_Akt_phosphorylation__PIP3_modifier(Akt, Kcat22a, Km22a, PIP3, Cell)
   GO:0016310
22. Akt dephosphorylation : pAkt <=> Akt
   rate = Cell * Function_for_Akt_dephosphorylation(Kcat22b, Km22b, Cell, pAkt)
   GO:0016311
23. C3G phosphorylation (boundEGFR modifier): boundEGFR + C3G <=> boundEGFR + pC3G
   rate = Cell * Function_for_C3G_phosphorylation__boundEGFR_modifier(C3G, Kcat23a, Km23a, bEGFR, Cell)
   GO:0016310
24. C3G dephosphorylation: pC3G <=> C3G
   rate = Cell * Function_for_C3G_dephosphorylation(Cell, k23b, pC3G)
   GO:0016311
25. Rap1 phosphorylation (pC3G modifier): pC3G + Rap1 <=> pC3G + pRap1
   rate = Cell * Function_for_Rap1_phosphorylation__pC3G_modifier(Kcat24, Km24, Rap1, Cell, pC3G)
   GO:0016310
26. Rap1 dephosphorylation (Rap1_GAP modifer): Rap1_Gap + pRap1 <=> Rap1_Gap + Rap1
   rate = Cell * Function_for_Rap1_dephosphorylation__Rap1_GAP_modifer(Kcat25, Km25, Rap1Gap, Cell, pRap1)
   GO:0016311
27. PKCD synthesis: GSK3b <=> GSK3b + PKCD
   rate = Cell * Function_for_PKCD_synthesis(GSK3B, V26a, Cell, k26a)
   GO:0009058
28. PKCD degradation: PKCD <=> null
   rate = Cell * Function_for_PKCD_degradation(PKCD, Cell, k26b)
   GO:0030163
29. GSK3b phosphorylation (pERK modifier): pERK + GSK3b <=> pERK + pGSK3b
   rate = Cell * Function_for_GSK3b_phosphorylation__pERK_modifier(GSK3B, Kcat27a, Cell, pERK)
   GO:0016310
30. GSK3b phosphorylation (pAkt modifier): pAkt + GSK3b <=> pAkt + pGSK3b
   rate = Cell * Function_for_GSK3b_phosphorylation__pAkt_modifier(GSK3B, Kcat27b, Cell, pAkt)
   GO:0016310
31. GSK3b synthesis: RKIP <=> RKIP + GSK3b
   rate = Cell * Function_for_GSK3b_synthesis(RKIP, Cell, k27c)
   GO:0009058
32. GSK3b dephosphorylation: pGSK3b <=> GSK3b
   rate = Cell * Function_for_GSK3b_dephosphorylation(Kcat27d, Cell, pGSK3B)
   GO:0016311
33. Dsh activation: Dshi <=> Dsha
   rate = Cell * Function_for_Dsh_activation(Dshi, W, Cell, k28)
   GO:0072376
34. Dsh deactivation: Dsha <=> Dshi
   rate = Cell * Function_for_Dsh_deactivation(Dsha, Cell, k29)
   GO:2000257
35. freeEGFR degradation: freeEGFR <=> null
   rate = Cell * Function_for_freeEGFR_degradation(Cell, fEGFR, k3)
   GO:0030163
36. APC_Axin_GSK3b complex disassembly (Dsha modifier): Dsha + APC_Axin_GSK3b <=> GSK3b + APC_Axin + Dsha
   rate = Cell * Function_for_APC_Axin_GSK3b_complex_disassembly__Dsha_modifier(APCAxinGSK3B, Dsha, Cell, k30)
   GO:0043624
37. APC_Axin_GSK3b complex formation: APC_Axin + GSK3b <=> APC_Axin_GSK3b
   rate = Cell * Function_for_APC_Axin_GSK3b_complex_formation(APCAxin, APCAxinGSK3B, GSK3B, Cell, k311, k312)
   GO:0005515
38. APC and Axin phosphorylation (in compound): APC_Axin_GSK3b <=> pAPC_pAxin_GSK3b
   rate = Cell * Function_for_APC_and_Axin_phosphorylation__in_compound(APCAxinGSK3B, Cell, k32a)
   GO:0016310
39. APC and Axin dephosphorylation (in compound): pAPC_pAxin_GSK3b <=> APC_Axin_GSK3b
   rate = Cell * Function_for_APC_and_Axin_dephosphorylation__in_compound(Cell, k32b, pAPCpAxinGSK3B)
   GO:0016311
40. APC_Axin complex formation: APC + Axin <=> APC_Axin
   rate = Cell * APC_Axin_complex_formation(APC, APCAxin, Axin, Cell, k33a1, k33a2)
   GO:0005515
41. Axin degradation: Axin <=> null
   rate = Cell * Function_for_Axin_degradation(Axin, Cell, k33b)
   GO:0030163
42. Axin synthesis: bCatenin + bCatenin_TCF <=> bCatenin + bCatenin_TCF + Axin
   rate = Cell * Function_for_Axin_synthesis(BCatenin, TCFBCatenin, Cell, k33c1, k33c2)
   GO:0045727
43. pAPC_pAxin_GSK3b_bCatenin complex formation: bCatenin + pAPC_pAxin_GSK3b <=> pAPC_pAxin_GSK3b_bCatenin
   rate = Cell * Function_for_pAPC_pAxin_GSK3b_bCatenin_complex_formation(BCatenin, Cell, k341, k342, pAPCpAxinGSK3B, pAPCpAxinGSK3BBCatenin)
   GO:0005515
44. bCatenin phosphorylation (in compond): pAPC_pAxin_GSK3b_bCatenin <=> pAPC_pAxin_GSK3b_pbCatenin
   rate = Cell * Function_for_bCatenin_phosphorylation__in_compound(Cell, k35, pAPCpAxinGSK3BBCatenin)
   GO:0016310
45. pAPC_pAxin_GSK3b_pbCatenin complex disassembly: pAPC_pAxin_GSK3b_pbCatenin <=> pbCatenin + pAPC_pAxin_GSK3b
   rate = Cell * Function_for_pAPC_pAxin_GSK3b_pbCatenin_complex_disassembly(Cell, k36, pAPCpAxinGSK3BpBCatenin)
   GO:0043624
46. APC_bCatenin complex formation: bCatenin + APC <=> APC_bCatenin
   rate = Cell * Function_for_APC_bCatenin_complex_formation(APC, APCBCatenin, BCatenin, Cell, k37a1, k37a2)
   GO:0043624
47. bCatenin synthesis: null <=> bCatenin
   rate = Cell * Function_for_bCatenin_synthesis(V37b, Cell)
   GO:0045727
48. bCatenin degradation: bCatenin <=> null
   rate = Cell * Function_for_bCatenin_degradation(BCatenin, Cell, k37c)
   GO:0030163
49. bCatenin_TCF complex binding: TCF + bCatenin <=> bCatenin_TCF
   rate = Cell * Function_for_bCatenin_TCF_complex_binding(BCatenin, TCF, TCFBCatenin, Cell, k381, k382)
   GO:0005515
50. X synthesis: bCatenin_TCF <=> X + bCatenin_TCF
   rate = Cell * Function_for_X_synthesis(Km39, TCFBCatenin, Cell, k39)
   GO:0009058
51. boundEGFR degradation: boundEGFR <=> null
   rate = Cell * Function_for_boundEGFR_degradation(bEGFR, Cell, k4)
   GO:0030163
52. X degradation: X <=> null
   rate = Cell * Function_for_X_degradation(X, Cell, k40)
   GO:0030163
53. pbCatenin degradation: pbCatenin <=> null
   rate = Cell * Function_for_pbCatenin_degradation(Cell, k41, pBCatenin)
   GO:0030163
54. SOS phosphorylation (PKCD. pERK and boundEGFR modifiers) : PKCD + pERK + boundEGFR + SOS <=> PKCD + pERK + boundEGFR + pSOS
   rate = Cell * Function_for_SOS_phosphorylation__PKCD__pERK_and_boundEGFR_modifiers_(PKCD, bEGFR, Cell, k51, k52, k53, k54, pERK)
   GO:0016310
55. SOS dephosphorylation: pSOS <=> SOS
   rate = Cell * Function_for_SOS_dephosphorylation(Cell, k6a, pSOS)
   GO:0016311
56. SOS dephosphorylation (pP90Rsk modifier): pP90Rsk + pSOS <=> pP90Rsk + SOS
   rate = Cell * Function_for_SOS_dephosphorylation__pP90Rsk_modifier(Kcat6b, Km6b, Cell, pP90Rsk, pSOS)
   GO:0016311
57. Ras phosphorylation (pSOS modifier): pSOS + Ras <=> pSOS + pRas
   rate = Cell * Function_for_Ras_phosphorylation__pSOS_modifier(Kcat7, Km7, Ras, Cell, pSOS)
   GO:0016310
58. Ras synthesis: null <=> Ras
   rate = Cell * Function_for_Ras_synthesis(V8a, Cell)
   GO:0045727
59. Ras dephosphorylation (Ras_Gap modifier): Ras_Gap + pRas <=> Ras_Gap + Ras
   rate = Cell * Function_for_Ras_dephosphorylation__Ras_Gap_modifier(Kcat8b, Km8b, RasGap, Cell, pRas)
   GO:0016311
60. Raf1 phosphorylation (pRas modifier): pRas + Raf1 <=> pRas + pRaf1
   rate = Cell * Function_for_Raf1_phosphorylation__pRas_modifier(Kcat9a, Km9a, Raf1, Cell, pRas)
   GO:0016310
61. Raf1 phosphorylation (X modifier): X + Raf1 <=> X + pRaf1
   rate = Cell * Function_for_Raf1_phosphorylation__X_modifier(Km9b, Raf1, W, X, Cell, k9b)
   GO:0016310
62. bRaf dephosphorylation (RafPPtase modifier): RafPPtase + pbRaf <=> RafPPtase + bRaf
   rate = Cell * function_for_bRaf_dephosphorylation(Kcat17a, RafPPtase, pBRaf, Km17a, Cell)
63. bRaf dephosphorylation (pAkt modifier): pAkt + pbRaf <=> pAkt + bRaf
   rate = Cell * function_for_bRaf_dephosphorylation(Kcat17b, pBRaf, pAkt, Km17b, Cell)

Functions
- Function_for_Raf1_phosphorylation__X_modifier(Km9b, Raf1, W, X, Cell, k9b) = k9b * W * X * Raf1 / (Km9b + Raf1) / Cell
- function_for_bRaf_dephosphorylation(Kcat17a, pbRaf, RafPPase, Km17a, volume) = Kcat17a * pbRaf * RafPPase / (Km17a + pbRaf) / volume
- Function_for_EGFR_dephosphorylation(V1, Cell) = V1 / Cell
- Function_for_Raf1_dephosphorylation__RafPPtase_modifier(Kcat10a, Km10a, RafPPtase, Cell, pRaf1) = Kcat10a * RafPPtase * pRaf1 / (pRaf1 + Km10a) / Cell
- Function_for_Raf1_dephosphorylation__pAkt_modifier(Kcat10b, Km10b, Cell, pAkt, pRaf1) = Kcat10b * pAkt * pRaf1 / (pRaf1 + Km10b) / Cell
- Function_for_MEK_phosphorylation__pbRaf_modifier(Kcat11a, Km11a, MEK, Cell, pBRaf) = Kcat11a * pBRaf * MEK / (MEK + Km11a) / Cell
- Function_for_MEK_phosphorylation__pRaf1__pRKIP_and_RKIP_modifiers(MEK, RKIP, Cell, k11b1, k11b2, pRKIP, pRaf1) = k11b1 * pRaf1 * MEK / (1 + ((RKIP - pRKIP) / k11b2)^2) / Cell
- Function_for_MEK_dephosphorylation__PP2A_modifer(Kcat12, Km12, PP2A, Cell, pMEK) = Kcat12 * PP2A * pMEK / (pMEK + Km12) / Cell
- Function_for_ERK_phosphorylation__pMEK_modifier(ERK, Kcat13, Km13, Cell, pMEK) = Kcat13 * pMEK * ERK / (ERK + Km13) / Cell
- Function_for_ERK_dephosphorylation__PP2A_modifer(Kcat14, Km14, PP2A, Cell, pERK) = Kcat14 * PP2A * pERK / (pERK + Km14) / Cell
- Function_for_RKIP_phosphorylation__pERK_modifier(RKIP, Cell, k15a, pERK, pRKIP) = k15a * pERK * (RKIP - pRKIP) / Cell
- Function_for_RKIP_dephosphorylation(V15b, Cell, pRKIP) = V15b * pRKIP / Cell
- Function_for_RKIP_degradation(RKIP, Cell, k15c) = k15c * RKIP / Cell
- Function_for_bRaf_phosphorylation__pRas_modifier(BRaf, Kcat16a, Km16a, Cell, pRas) = Kcat16a * pRas * BRaf / (BRaf + Km16a) / Cell
- Function_for_bRaf_phosphorylation__pRap1_modifier(BRaf, Kcat16b, Km16b, Cell, pRap1) = Kcat16b * pRap1 * BRaf / (BRaf + Km16b) / Cell
- Function_for_P90Rsk_dephosphorylation(Cell, k18a, pP90Rsk) = k18a * pP90Rsk / Cell
- Function_for_P90Rsk_phosphorylation__pERK_modifier(Kcat18b, Km18b, P90Rsk, Cell, pERK) = Kcat18b * pERK * P90Rsk / (P90Rsk + Km18b) / Cell
- Function_for_PI3K_phosphorylation__boundEGFR_modifier(Kcat19a, Km19a, PI3K, bEGFR, Cell) = Kcat19a * bEGFR * PI3K / (PI3K + Km19a) / Cell
- Function_for_PI3K_phosphorylation__pRas_modifier(Kcat19b, Km19b, PI3K, Cell, pRas) = Kcat19b * pRas * PI3K / (PI3K + Km19b) / Cell
- Function_for_EGFR_binding(EGF, bEGFR, Cell, fEGFR, k21, k22) = (k21 * EGF * fEGFR - k22 * bEGFR) / Cell
- Function_for_PIP2_phosphorylated_to_PIP3(Kcat20, Km20, PIP2, Cell, pPI3K) = Kcat20 * pPI3K * PIP2 / (PIP2 + Km20) / Cell
- Function_for_Akt_phosphorylation__PIP3_modifier(Akt, Kcat22a, Km22a, PIP3, Cell) = Kcat22a * PIP3 * Akt / (Akt + Km22a) / Cell
- Function_for_Akt_dephosphorylation(Kcat22b, Km22b, Cell, pAkt) = Kcat22b * pAkt / (Km22b + pAkt) / Cell
- Function_for_C3G_phosphorylation__boundEGFR_modifier(C3G, Kcat23a, Km23a, bEGFR, Cell) = Kcat23a * bEGFR * C3G / (C3G + Km23a) / Cell
- Function_for_C3G_dephosphorylation(Cell, k23b, pC3G) = k23b * pC3G / Cell
- Function_for_Rap1_phosphorylation__pC3G_modifier(Kcat24, Km24, Rap1, Cell, pC3G) = Kcat24 * pC3G * Rap1 / (Rap1 + Km24) / Cell
- Function_for_Rap1_dephosphorylation__Rap1_GAP_modifer(Kcat25, Km25, Rap1Gap, Cell, pRap1) = Kcat25 * Rap1Gap * pRap1 / (pRap1 + Km25) / Cell
- Function_for_PKCD_synthesis(GSK3B, V26a, Cell, k26a) = V26a / (1 + (GSK3B / k26a)^2.5) / Cell
- Function_for_PKCD_degradation(PKCD, Cell, k26b) = k26b * PKCD / Cell
- Function_for_GSK3b_phosphorylation__pERK_modifier(GSK3B, Kcat27a, Cell, pERK) = Kcat27a * GSK3B * pERK / Cell
- Function_for_GSK3b_phosphorylation__pAkt_modifier(GSK3B, Kcat27b, Cell, pAkt) = Kcat27b * GSK3B * pAkt / Cell
- Function_for_GSK3b_synthesis(RKIP, Cell, k27c) = k27c * RKIP / Cell
- Function_for_GSK3b_dephosphorylation(Kcat27d, Cell, pGSK3B) = Kcat27d * pGSK3B / Cell
- Function_for_Dsh_activation(Dshi, W, Cell, k28) = k28 * Dshi * W / Cell
- Function_for_Dsh_deactivation(Dsha, Cell, k29) = k29 * Dsha / Cell
- Function_for_APC_Axin_GSK3b_complex_disassembly__Dsha_modifier(APCAxinGSK3B, Dsha, Cell, k30) = k30 * Dsha * APCAxinGSK3B / Cell
- Function_for_APC_Axin_GSK3b_complex_formation(APCAxin, APCAxinGSK3B, GSK3B, Cell, k311, k312) = (k311 * GSK3B * APCAxin - k312 * APCAxinGSK3B) / Cell
- Function_for_APC_and_Axin_phosphorylation__in_compound(APCAxinGSK3B, Cell, k32a) = k32a * APCAxinGSK3B / Cell
- Function_for_APC_and_Axin_dephosphorylation__in_compound(Cell, k32b, pAPCpAxinGSK3B) = k32b * pAPCpAxinGSK3B / Cell
- APC_Axin_complex_formation(APC, APCAxin, Axin, Cell, k33a1, k33a2) = (k33a1 * Axin * APC - k33a2 * APCAxin) / Cell
- Function_for_Axin_degradation(Axin, Cell, k33b) = k33b * Axin / Cell
- Function_for_Axin_synthesis(BCatenin, TCFBCatenin, Cell, k33c1, k33c2) = (k33c1 + k33c2 * (TCFBCatenin + BCatenin)) / Cell
- Function_for_pAPC_pAxin_GSK3b_bCatenin_complex_formation(BCatenin, Cell, k341, k342, pAPCpAxinGSK3B, pAPCpAxinGSK3BBCatenin) = (k341 * pAPCpAxinGSK3B * BCatenin - k342 * pAPCpAxinGSK3BBCatenin) / Cell
- Function_for_bCatenin_phosphorylation__in_compound(Cell, k35, pAPCpAxinGSK3BBCatenin) = k35 * pAPCpAxinGSK3BBCatenin / Cell
- Function_for_pAPC_pAxin_GSK3b_pbCatenin_complex_disassembly(Cell, k36, pAPCpAxinGSK3BpBCatenin) = k36 * pAPCpAxinGSK3BpBCatenin / Cell
- Function_for_APC_bCatenin_complex_formation(APC, APCBCatenin, BCatenin, Cell, k37a1, k37a2) = (k37a1 * APC * BCatenin - k37a2 * APCBCatenin) / Cell
- Function_for_bCatenin_synthesis(V37b, Cell) = V37b / Cell
- Function_for_bCatenin_degradation(BCatenin, Cell, k37c) = k37c * BCatenin / Cell
- Function_for_bCatenin_TCF_complex_binding(BCatenin, TCF, TCFBCatenin, Cell, k381, k382) = (k381 * BCatenin * TCF - k382 * TCFBCatenin) / Cell
- Function_for_X_synthesis(Km39, TCFBCatenin, Cell, k39) = k39 * TCFBCatenin^2 / (Km39^2 + TCFBCatenin^2) / Cell
- Function_for_X_degradation(X, Cell, k40) = k40 * X / Cell
- Function_for_pbCatenin_degradation(Cell, k41, pBCatenin) = k41 * pBCatenin / Cell
- Function_for_SOS_phosphorylation__PKCD__pERK_and_boundEGFR_modifiers_(PKCD, bEGFR, Cell, k51, k52, k53, k54, pERK) = (k51 * bEGFR + k52 + k53 * PKCD) / (1 + pERK / k54) / Cell
- Function_for_SOS_dephosphorylation(Cell, k6a, pSOS) = k6a * pSOS / Cell
- Function_for_SOS_dephosphorylation__pP90Rsk_modifier(Kcat6b, Km6b, Cell, pP90Rsk, pSOS) = Kcat6b * pP90Rsk * pSOS / (pSOS + Km6b) / Cell
- Function_for_Ras_phosphorylation__pSOS_modifier(Kcat7, Km7, Ras, Cell, pSOS) = Kcat7 * pSOS * Ras / (Ras + Km7) / Cell
- Function_for_Ras_synthesis(V8a, Cell) = V8a / Cell
- Function_for_Raf1_phosphorylation__pRas_modifier(Kcat9a, Km9a, Raf1, Cell, pRas) = Kcat9a * pRas * Raf1 / (Raf1 + Km9a) / Cell
- Function_for_freeEGFR_degradation(Cell, fEGFR, k3) = k3 * fEGFR / Cell
- Function_for_boundEGFR_degradation(bEGFR, Cell, k4) = k4 * bEGFR / Cell
- Function_for_PI3K_dephosphorylation(Cell, k19c, pPI3K) = k19c * pPI3K / Cell
- Function_for_Ras_dephosphorylation__Ras_Gap_modifier(Kcat8b, Km8b, RasGap, Cell, pRas) = Kcat8b * RasGap * pRas / (pRas + Km8b) / Cell

Parameters
Kcat10a = 0.12633; Kcat10b = 15.1212; Kcat11a = 185.76; Kcat12 = 2.8324; Kcat13 = 9.8537; Kcat14 = 8.8912; Kcat16a = 0.8841; Kcat16b = 0.8841; Kcat17a = 0.12633; Kcat17b = 15.1212; Kcat18b = 0.02137; Kcat19a = 10.6737
Kcat19b = 0.07711; Kcat20 = 4; Kcat22a = 0.33; Kcat22b = 48.667; Kcat23a = 694.73; Kcat24 = 32.344; Kcat25 = 1509.4; Kcat27a = 0.002; Kcat27b = 0.04596; Kcat27d = 0.01541; Kcat6b = 1611.97; Kcat7 = 32.644
Kcat8b = 1509.36; Kcat9a = 0.884096; Km10a = 1061.7; Km10b = 119355; Km11a = 4.7684e+06; Km12 = 518750; Km13 = 1.0073e+06; Km14 = 3.4965e+06; Km16a = 62645; Km16b = 62464.6; Km17a = 1061.71; Km17b = 119355
Km18b = 763523; Km19a = 184912; Km19b = 272056; Km20 = 4; Km22a = 100; Km22b = 100; Km23a = 6.0861e+06; Km24 = 35954.3; Km25 = 1.4324e+06; Km39 = 15; Km6b = 896896; Km7 = 35954.3
Km8b = 1.43241e+06; Km9a = 62464.6; Km9b = 15; V1 = 100; V15b = 4; V26a = 0.00154; V37b = 0.00705; V8a = 0.0717; W = 0; k11b1 = 1.1167e-05; k11b2 = 120; k15a = 1.3
k15c = 0.00193; k18a = 0.005; k19c = 0.005; k21 = 2.18503e-05; k22 = 0.121008; k23b = 2.5; k26a = 20; k26b = 0.000385; k27c = 0.00015; k28 = 0.003; k29 = 0.003; k3 = 0.00125
k30 = 0.000833; k311 = 0.001515; k312 = 0.01515; k32a = 0.00445; k32b = 0.002217; k33a1 = 0.01667; k33a2 = 0.8333; k33b = 0.002783; k33c1 = 1.37e-06; k33c2 = 1.667e-08; k341 = 0.01667; k342 = 2
k35 = 3.433; k36 = 3.433; k37a1 = 0.01667; k37a2 = 20; k37c = 4.283e-06; k381 = 0.01667; k382 = 0.5; k39 = 0.01; k4 = 0.2; k40 = 0.00025; k41 = 0.00695; k51 = 0.003465
k52 = 3.85e-05; k53 = 0.00028833; k54 = 1.5; k6a = 2.5; k9b = 0.025